# IL1RAPL1
Organism: Homo sapiens
Identifier: Q9NZN1
Protein name: Interleukin-1 receptor accessory protein-like 1

Regulation collected from pathway and interaction resources:
IL18 (Interleukin-18) activates IL1RAPL1 [CellTalkDB, Fantom5, HPMR, Ramilowski2015, Wang, connectomeDB2020, iTALK; PMID 9325300, 11046021]
IL1F10 (Interleukin-1 family member 10) acts on IL1RAPL1 [ICELLNET; PMID 22315422, 31387327]
PTPRD (Receptor-type tyrosine-protein phosphatase delta) acts on IL1RAPL1 [CellPhoneDB, Cellinker, HINT, Wojtowicz2020; PMID 32822567, 29081732]
ADAM20 (Disintegrin and metalloproteinase domain-containing protein 20) acts on IL1RAPL1 [Cellinker; PMID 32589946]
APOO (MICOS complex subunit MIC26) acts on IL1RAPL1 [Cellinker; PMID 32589946]
IL37 (Interleukin-37) acts on IL1RAPL1 [CellTalkDB, InnateDB; PMID 25654981]
PTPRG (Receptor-type tyrosine-protein phosphatase gamma) acts on IL1RAPL1 [Cellinker; PMID 32589946]
PTPRS (Receptor-type tyrosine-protein phosphatase S) acts on IL1RAPL1 [Cellinker, Wojtowicz2020; PMID 32822567]
AR (Androgen receptor) regulates transcription of IL1RAPL1 [HTRIdb; PMID 20610535]
hsa-miR-151a-5p targets the mRNA of IL1RAPL1 [miRTarBase; PMID 22928040]

Intercellular roles and location: adhesion, cell adhesion, cell surface, cell surface ligand, extracellular, intracellular, ligand, plasma membrane, plasma membrane transmembrane, receptor, transmembrane, transmembrane predicted